# Potassium bromide
KEGG compound C13198

[Properties]
  Formula: KBr
  Exact mass: 117.8820
  Mol weight: 119.00

[Comment]
  Same as: D01731

[Cross-references]
  CAS: 7758-02-3
  PubChem: 585942
  ChEBI: 32030
  J-GLOBAL: J43.930D
